N-isovalerylglycine
Mus musculus, Comparative Toxicogenomics Database, MeSH C005916

Effects on cell and tissue processes:
- [Diquat affects amino acid metabolic process] which results in increased abundance of N-isovalerylglycine, in Kidney (PMID 36851058)
- [furan affects xenobiotic metabolic process] which results in decreased abundance of N-isovalerylglycine, in Liver (PMID 32251705)
- rhodioloside inhibits the reaction [[furan affects xenobiotic metabolic process] which results in decreased abundance of N-isovalerylglycine], in Liver (PMID 32251705)
